Zofenopril
KEGG drug group DG00346

## Class
- Cardiovascular agent
- DG01925  Renin-angiotensin system inhibitor
- DG01501  Angiotensin-converting enzyme inhibitor
- DG03231  Antihypertensive
- DG01501  Angiotensin-converting enzyme inhibitor

## Members
- D08688  Zofenopril (INN)
- D03767  Zofenopril calcium (USAN)

## Comment
- ATC code: C09AA15
